EPOR receptor complex (Erythropoietin receptor, EPOR, UniProt P19235)

Organism: Homo sapiens

Function
Receptor for erythropoietin. Mediates erythropoietin-induced erythroblast proliferation and differentiation. Upon EPO stimulation, EPOR dimerizes triggering the JAK2/STAT5 signaling cascade. In some cell types, can also activate STAT1 and STAT3. May also activate the LYN tyrosine kinase.